OptFlux repository model iRR1083: Threonine and Lysine Metabolism
Organism: Salmonella enterica subsp. enterica serovar Typhimurium str. LT2
16 reactions and 19 genes.

1. aspartate kinase (ASPK), EC 2.7.2.4
   L Aspartate + ATP <=> 4 Phospho L aspartate + ADP  (cytosol)
   Genes: thrA or metL or lysC

2. aspartate semialdehyde dehydrogenase (ASAD), EC 1.2.1.11
   L Aspartate 4 semialdehyde + NADP+ + Phosphate <=> 4 Phospho L aspartate + H + Nicotinamide adenine dinucleotide phosphate reduced  (cytosol)
   Genes: asd

3. dihydrofolate synthase (DHFS), EC 6.3.2.12
   ATP + Dihydropteroate + L Glutamate => ADP + 7 8 Dihydrofolate + H + Phosphate  (cytosol)
   Genes: folC

4. dihydrofolate reductase (DHFR), EC 1.5.1.3
   7 8 Dihydrofolate + H + Nicotinamide adenine dinucleotide phosphate reduced <=> NADP+ + 5 6 7 8 Tetrahydrofolate  (cytosol)
   Genes: folA

5. homoserine dehydrogenase NADPH (HSDy), EC 1.1.1.3
   L Homoserine + NADP+ <=> L Aspartate 4 semialdehyde + H + Nicotinamide adenine dinucleotide phosphate reduced  (cytosol)
   Genes: thrA or metL

6. dihydrodipicolinate synthase (DHDPS), EC 4.2.1.52
   L Aspartate 4 semialdehyde + Pyruvate => 2 3 Dihydrodipicolinate + H + 2 H2O  (cytosol)
   Genes: dapA

7. dihydrodipicolinate reductase NADPH (DHDPRy), EC 1.3.1.26
   2 3 Dihydrodipicolinate + H + Nicotinamide adenine dinucleotide phosphate reduced => NADP+ + 2 3 4 5 Tetrahydrodipicolinate  (cytosol)
   Genes: dapB

8. tetrahydropicolinate succinylase (THDPS), EC 2.3.1.117
   H2O + Succinyl CoA + 2 3 4 5 Tetrahydrodipicolinate => CoA + N Succinyl 2 L amino 6 oxoheptanedioate  (cytosol)
   Genes: dapD

9. homoserine kinase (HSK), EC 2.7.1.39
   ATP + L Homoserine => ADP + H + O Phospho L homoserine  (cytosol)
   Genes: thrB

10. succinyl diaminopimelate desuccinylase (SDPDS), EC 3.5.1.18
   H2O + N Succinyl LL 2 6 diaminoheptanedioate => LL 2 6 Diaminoheptanedioate + Succinate  (cytosol)
   Genes: dapE

11. diaminopimelate epimerase (DAPE), EC 5.1.1.7
   LL 2 6 Diaminoheptanedioate <=> meso 2 6 Diaminoheptanedioate  (cytosol)
   Genes: dapF

12. diaminopimelate decarboxylase (DAPDC), EC 4.1.1.20
   meso 2 6 Diaminoheptanedioate + H => CO2 + L Lysine  (cytosol)
   Genes: lysA

13. lysine decarboxylase (LYSDC), EC 4.1.1.18
   H + L Lysine => 1 5 Diaminopentane + CO2  (cytosol)
   Genes: ldcC or cadA

14. Lysyl tRNA synthetase (LYSTRS), EC 6.1.1.6
   ATP + L Lysine + tRNA Lys HOX => AMP + L Lysine tRNA Lys + Diphosphate  (cytosol)
   Genes: lysS

15. threonine aldolase (THRA), EC 4.1.2.5
   L Threonine <=> Acetaldehyde + Glycine  (cytosol)
   Genes: ltaA or glyA

16. Threonyl tRNA synthetase (THRTRS), EC 6.1.1.3
   ATP + L Threonine + tRNA Thr HOX => AMP + Diphosphate + L Threonyl tRNA Thr  (cytosol)
   Genes: thrS